Pathway figure: Summary of the potential mechanisms which may be involved in sustaining epithelial barrier function via the p-Akt signaling pathway
Paper: Loss of enteral nutrition in a mouse model results in intestinal epithelial barrier dysfunction. Yongjia Feng, et al. Ann N Y Acad Sci. ;1258:71-77. PMC4533829, F3
Candidate Homo sapiens genes, from OCR of the figure and alias matching: AKT2, AKT3, EGF, EGFR, AKT1, ERBB4, GCG, ERBB2, EBF1, TNFRSF1A, GLP2R, ERBB3

Caption: Summary of the potential mechanisms which may be involved in sustaining epithelial barrier function via the p-Akt signaling pathway. Note loss of local growth factors, including EGF and GLP2, along with respective receptors results in loss of EBF. Restitution of EBF, along with epithelial cell proliferation and prevention of apoptosis, occurs in TPN mice with supplementation of glutamine or glutamate, as well as with exogenous growth factors.
